Known variations and paralogs in the THF pathway
Variations in metabolic pathways create challenges for automated metabolic reconstructions: Examples from the tetrahydrofolate synthesis pathway. Valérie de Crécy-Lagard. Comput Struct Biotechnol J. 2014 Jun;10(16):41-50. PMC4151868, F1

Known variations and paralogs in the THF pathway. Code: underlined, canonical enzymes; red, non-orthologous displacements; blue, alternate pathways; green, salvage; yellow box, unknown gene; orange box, paralogs not in THF pathway; and orange, paralogs in folate pathway. Enzymes names are given in . Abbreviations: DHN-TP, dihydroneopterin triphosphate; DHN-MP, dihydroneopterin monophosphate; cDHNP, 7,8-dihydro-d-neopterin 2′,3′-cyclic phosphate; DRP-P, 2,5-diamino-6-ribosylamino-4(3H)-pyrimidinone 5′-phosphate; HMDHP, 6-hydroxymethyldihydropterin; HMDHP-PP 6-hydroxymethyldihydropterin diphosphate; pABA, p-aminobenzoate; ADC, aminodeoxychorismate; DHP, dihydropteroate; THP, tetrahydropteroate; DHF, dihydrofolate; THF, tetrahydrofolate. THF-(Glu)n, polyglutamylated THF; Mpt, methanopterin.

Automatic matches of the figure's words to Homo sapiens gene names (unchecked): RIT2, CDH2, AZIN2
